Genome-scale metabolic model of Staphylococcus epidermidis ATCC 12228 (BioModels MODEL2012220002): sep00230
Organism: Staphylococcus epidermidis ATCC 12228
83 reactions and 60 genes.

1. 2',3'-cyclic-nucleotide phosphodiesterase (UMP) (periplasm) (23PDE2pp), EC 3.1.4.16
   2',3'-Cyclic UMP + H2O -> 3'-UMP + H+  (periplasm)
   Genes: NP_765813.1

2. 3'-nucleotidase (UMP) (periplasm) (3NTD2pp), EC 3.1.3.6
   3'-UMP + H2O -> Phosphate + Uridine  (periplasm)
   Genes: NP_765813.1

3. 2',3'-cyclic-nucleotide phosphodiesterase (CMP) (periplasm) (23PDE4pp), EC 3.1.4.16
   2',3'-Cyclic CMP + H2O -> 3'-cmp + H+  (periplasm)
   Genes: NP_765813.1

4. 3'-nucleotidase (CMP) (periplasm) (3NTD4pp), EC 3.1.3.6
   3'-cmp + H2O -> Cytidine + Phosphate  (periplasm)
   Genes: NP_765813.1

5. 2',3'-cyclic-nucleotide phosphodiesterase (AMP) (periplasm) (23PDE7pp), EC 3.1.4.16
   2',3'-Cyclic AMP + H2O -> 3'-AMP + H+  (periplasm)
   Genes: NP_765813.1

6. 3'-nucleotidase (AMP) (periplasm) (3NTD7pp), EC 3.1.3.6
   3'-AMP + H2O -> Adenosine + Phosphate  (periplasm)
   Genes: NP_765813.1

7. 2',3'-cyclic-nucleotide phosphodiesterase (GMP) (periplasm) (23PDE9pp), EC 3.1.4.16
   2',3'-Cyclic GMP + H2O -> 3'-GMP + H+  (periplasm)
   Genes: NP_765813.1

8. 3'-nucleotidase (GMP) (periplasm) (3NTD9pp), EC 3.1.3.6
   3'-GMP + H2O -> Guanosine + Phosphate  (periplasm)
   Genes: NP_765813.1

9. Adenylate kinase (ADK1), EC 2.7.4.3
   AMP + ATP <-> 2 ADP  (cytosol)
   Genes: NP_765357.1

10. Asparagine synthase (glutamine-hydrolysing) (ASNS1), EC 6.3.5.4
   L-Aspartate + ATP + L-Glutamine + H2O -> AMP + L-Asparagine + L-Glutamate + H+ + Diphosphate  (cytosol)
   Genes: NP_764323.1

11. Carbamate kinase (CBMKr), EC 2.7.2.2
   ATP + CO2 + Ammonium <-> ADP + Carbamoyl phosphate + 2 H+  (cytosol)
   Genes: NP_763783.1

12. Deoxyinosine kinase (DINSK)
   ATP + Deoxyinosine -> ADP + DIMP + H+  (cytosol)
   Genes: NP_763881.1

13. Phosphoribosylglycinamide formyltransferase (GARFT), EC 2.1.2.2
   10-Formyltetrahydrofolate + N1-(5-Phospho-D-ribosyl)glycinamide <-> N2-Formyl-N1-(5-phospho-D-ribosyl)glycinamide + H+ + 5,6,7,8-Tetrahydrofolate  (cytosol)
   Genes: NP_764325.1

14. Phosphoribosylformylglycinamidine synthase (PRFGS), EC 6.3.5.3
   ATP + N2-Formyl-N1-(5-phospho-D-ribosyl)glycinamide + L-Glutamine + H2O -> ADP + 2-(Formamido)-N1-(5-phospho-D-ribosyl)acetamidine + L-Glutamate + H+ + Phosphate  (cytosol)
   Genes: NP_764320.1 and NP_764321.1 and NP_764322.1

15. Phosphoribosylaminoimidazole synthase (PRAIS), EC 6.3.3.1
   ATP + 2-(Formamido)-N1-(5-phospho-D-ribosyl)acetamidine -> ADP + 5-amino-1-(5-phospho-D-ribosyl)imidazole + H+ + Phosphate  (cytosol)
   Genes: NP_764324.1

16. Phosphoribosylaminoimidazole carboxylase (AIRC2), EC 6.3.4.18
   5-amino-1-(5-phospho-D-ribosyl)imidazole + ATP + Bicarbonate -> 5-phosphoribosyl-5-carboxyaminoimidazole + ADP + Phosphate + 2 H+  (cytosol)
   Genes: NP_763927.1 or NP_764318.1

17. Phosphoribosylaminoimidazole carboxylase (mutase rxn) (AIRC3), EC 5.4.99.18
   5-phosphoribosyl-5-carboxyaminoimidazole -> 5-amino-1-(5-phospho-D-ribosyl)imidazole-4-carboxylate  (cytosol)
   Genes: NP_763927.1 or NP_764317.1

18. Phosphoribosylaminoimidazolesuccinocarboxamide synthase (PRASCSi), EC 6.3.2.6
   5-amino-1-(5-phospho-D-ribosyl)imidazole-4-carboxylate + L-Aspartate + ATP -> (S)-2-[5-Amino-1-(5-phospho-D-ribosyl)imidazole-4-carboxamido]succinate + ADP + H+ + Phosphate  (cytosol)
   Genes: NP_764319.1

19. Adenylosuccinate lyase (ADSL2r), EC 4.3.2.2
   (S)-2-[5-Amino-1-(5-phospho-D-ribosyl)imidazole-4-carboxamido]succinate <-> 5-Amino-1-(5-Phospho-D-ribosyl)imidazole-4-carboxamide + Fumarate  (cytosol)
   Genes: NP_765148.1

20. Phosphoribosylaminoimidazolecarboxamide formyltransferase (AICART), EC 2.1.2.3
   10-Formyltetrahydrofolate + 5-Amino-1-(5-Phospho-D-ribosyl)imidazole-4-carboxamide <-> 5-Formamido-1-(5-phospho-D-ribosyl)imidazole-4-carboxamide + 5,6,7,8-Tetrahydrofolate  (cytosol)
   Genes: NP_764326.1

21. IMP cyclohydrolase (IMPC), EC 2.1.2.3, 3.5.4.10
   H2O + IMP <-> 5-Formamido-1-(5-phospho-D-ribosyl)imidazole-4-carboxamide  (cytosol)
   Genes: NP_764326.1

22. Adenylsuccinate lyase (ADSL1r), EC 4.3.2.2
   N6-(1,2-Dicarboxyethyl)-AMP <-> AMP + Fumarate  (cytosol)
   Genes: NP_765148.1

23. GTP diphosphokinase (GTPDPK), EC 2.7.6.5
   ATP + GTP -> AMP + Guanosine 3'-diphosphate 5'-triphosphate  (cytosol)
   Genes: NP_764250.1 or NP_764870.1

24. 5'-nucleotidase (dUMP) (NTD1), EC 3.1.3.5, 3.1.3.89
   DUMP + H2O -> Deoxyuridine + Phosphate  (cytosol)
   Genes: NP_763940.1 or NP_764093.1 or NP_764405.1 or NP_765813.1

25. Deoxyuridine phosphorylase (DURIPP), EC 2.4.2.1, 2.4.2.2, 2.4.2.3, 2.4.2.4
   Deoxyuridine + Phosphate <-> 2-Deoxy-D-ribose 1-phosphate + Uracil  (cytosol)
   Genes: NP_765290.1 or NP_765292.1

26. Phosphopentomutase 2 (deoxyribose) (PPM2), EC 5.4.2.7
   2-Deoxy-D-ribose 1-phosphate <-> 2-Deoxy-D-ribose 5-phosphate  (cytosol)
   Genes: NP_765289.1

27. Purine-nucleoside phosphorylase (Deoxyadenosine) (PUNP2), EC 2.4.2.1
   Deoxyadenosine + Phosphate <-> 2-Deoxy-D-ribose 1-phosphate + Adenine  (cytosol)
   Genes: NP_765292.1

28. Adenine phosphoribosyltransferase (ADPT), EC 2.4.2.7, 2.4.2.8
   Adenine + 5-Phospho-alpha-D-ribose 1-diphosphate -> AMP + Diphosphate  (cytosol)
   Genes: NP_764872.1

29. Purine-nucleoside phosphorylase (Adenosine) (PUNP1), EC 2.4.2.1
   Adenosine + Phosphate <-> Adenine + Alpha-D-Ribose 1-phosphate  (cytosol)
   Genes: NP_765292.1

30. Phosphopentomutase (PPM), EC 5.4.2.-, 5.4.2.2, 5.4.2.7
   Alpha-D-Ribose 1-phosphate <-> Alpha-D-Ribose 5-phosphate  (cytosol)
   Genes: NP_765289.1

31. Phosphoribosylpyrophosphate synthetase (PRPPS), EC 2.7.6.1
   ATP + Alpha-D-Ribose 5-phosphate <-> AMP + H+ + 5-Phospho-alpha-D-ribose 1-diphosphate  (cytosol)
   Genes: NP_765838.1

32. Glutamine phosphoribosyldiphosphate amidotransferase (GLUPRT), EC 2.4.2.14
   L-Glutamine + H2O + 5-Phospho-alpha-D-ribose 1-diphosphate -> L-Glutamate + Diphosphate + 5-Phospho-beta-D-ribosylamine  (cytosol)
   Genes: NP_764323.1

33. Guanine phosphoribosyltransferase (GUAPRT), EC 2.4.2.22, 2.4.2.7, 2.4.2.8
   Guanine + 5-Phospho-alpha-D-ribose 1-diphosphate -> GMP + Diphosphate  (cytosol)
   Genes: NP_764872.1

34. Guanylate kinase (GMP:ATP) (GK1), EC 2.7.4.8
   ATP + GMP <-> ADP + GDP  (cytosol)
   Genes: NP_764440.1

35. GMP reductase (GMPR), EC 1.7.1.7
   GMP + 2 H+ + Nicotinamide adenine dinucleotide phosphate - reduced -> IMP + Nicotinamide adenine dinucleotide phosphate + Ammonium  (cytosol)
   Genes: NP_764574.1

36. Adenylosuccinate synthase (ADSS), EC 6.3.4.4
   L-Aspartate + GTP + IMP -> N6-(1,2-Dicarboxyethyl)-AMP + GDP + 2 H+ + Phosphate  (cytosol)
   Genes: NP_763571.1

37. IMP dehydrogenase (IMPD), EC 1.1.1.205
   H2O + IMP + Nicotinamide adenine dinucleotide -> H+ + Nicotinamide adenine dinucleotide - reduced + Xanthosine 5'-phosphate  (cytosol)
   Genes: NP_765903.1

38. GMP synthase (GMPS2), EC 6.3.5.2
   ATP + L-Glutamine + H2O + Xanthosine 5'-phosphate -> AMP + L-Glutamate + GMP + 2 H+ + Diphosphate  (cytosol)
   Genes: NP_765902.1

39. 5'-nucleotidase (GMP) (NTD9), EC 3.1.3.5
   GMP + H2O -> Guanosine + Phosphate  (cytosol)
   Genes: NP_765813.1

40. Purine-nucleoside phosphorylase (Guanosine) (PUNP3), EC 2.4.2.15, 2.4.2.1
   Guanosine + Phosphate -> Guanine + Alpha-D-Ribose 1-phosphate  (cytosol)
   Genes: NP_765292.1

41. Nucleotide phosphatase (NP1), EC 2.4.2.1
   H+ + Nicotinate + Alpha-D-Ribose 1-phosphate -> Nicotinate D-ribonucleoside + Phosphate  (cytosol)
   Genes: NP_765292.1

42. Guanylate kinase  GMPdATP (GK2), EC 2.7.4.8
   DATP + GMP -> DADP + GDP  (cytosol)
   Genes: NP_764440.1

43. Adenylate kinase (d form) (ADKd)
   DAMP + DATP <-> 2 DADP  (cytosol)
   Genes: NP_765357.1

44. 5'-nucleotidase (XMP) (NTD10), EC 3.1.3.5
   H2O + Xanthosine 5'-phosphate -> Phosphate + Xanthosine  (cytosol)
   Genes: NP_765813.1

45. Purine-nucleoside phosphorylase (Xanthosine) (PUNP7), EC 2.4.2.1, 2.4.2.-
   Phosphate + Xanthosine -> Alpha-D-Ribose 1-phosphate + Xanthine  (cytosol)
   Genes: NP_765292.1

46. Xanthine phosphoribosyltransferase (XPPT), EC 2.4.2.22, 2.4.2.8
   5-Phospho-alpha-D-ribose 1-diphosphate + Xanthine -> Diphosphate + Xanthosine 5'-phosphate  (cytosol)
   Genes: NP_765842.1 or NP_765905.1

47. GMP synthase (GMPS), EC 6.3.5.2
   ATP + Ammonium + Xanthosine 5'-phosphate -> AMP + GMP + 2 H+ + Diphosphate  (cytosol)
   Genes: NP_765902.1

48. Hypoxanthine phosphoribosyltransferase (Hypoxanthine) (HXPRT), EC 2.4.2.8
   Hypoxanthine + 5-Phospho-alpha-D-ribose 1-diphosphate -> IMP + Diphosphate  (cytosol)
   Genes: NP_765828.1

49. 5'-nucleotidase (UMP) (NTD2), EC 3.1.3.5
   H2O + UMP -> Phosphate + Uridine  (cytosol)
   Genes: NP_763940.1 or NP_764405.1 or NP_765813.1

50. 5'-nucleotidase (CMP) (NTD4), EC 3.1.3.5, 3.1.3.91
   CMP + H2O -> Cytidine + Phosphate  (cytosol)
   Genes: NP_765813.1

51. 5'-nucleotidase (dTMP) (NTD5), EC 3.1.3.35, 3.1.3.5, 3.1.3.89
   DTMP + H2O -> Phosphate + Thymidine  (cytosol)
   Genes: NP_763940.1 or NP_764093.1 or NP_764405.1 or NP_765813.1

52. 5'-nucleotidase (AMP) (NTD7), EC 3.1.3.5
   AMP + H2O -> Adenosine + Phosphate  (cytosol)
   Genes: NP_765813.1

53. Adenosine kinase (ADNK1), EC 2.7.1.20, 2.7.1.74
   Adenosine + ATP -> ADP + AMP + H+  (cytosol)
   Genes: NP_763880.1

54. Nucleoside triphosphate pyrophosphorylase (ditp) (NTPP10), EC 3.6.1.-, 3.6.1.66
   DITP + H2O -> DIMP + H+ + Diphosphate  (cytosol)
   Genes: NP_764399.1 or NP_765833.1

55. Nucleoside triphosphate pyrophosphorylase (xtp) (NTPP11), EC 3.6.1.-, 3.6.1.66
   H2O + XTP -> H+ + Diphosphate + Xanthosine 5'-phosphate  (cytosol)
   Genes: NP_764399.1

56. Nucleoside triphosphate pyrophosphorylase (itp) (NTPP9), EC 3.6.1.-, 3.6.1.8, 3.6.1.9
   H2O + ITP -> H+ + IMP + Diphosphate  (cytosol)
   Genes: NP_764399.1 or NP_765833.1

57. Phosphomannomutase (PMANM), EC 5.4.2.8
   D-Mannose 1-phosphate <-> D-Mannose 6-phosphate  (cytosol)
   Genes: NP_765597.1

58. Inorganic diphosphatase (PPA), EC 3.6.1.1
   H2O + Diphosphate -> H+ + 2 Phosphate  (cytosol)
   Genes: NP_764935.1 or NP_765157.1 or NP_765588.1

59. Inorganic triphosphatase (PPA2), EC 3.6.1.25
   H2O + Inorganic triphosphate -> H+ + Phosphate + Diphosphate  (cytosol)
   Genes: NP_765588.1

60. Ribonucleoside-diphosphate reductase (ADP) (RNDR1), EC 1.17.4.1
   ADP + Reduced thioredoxin -> DADP + H2O + Oxidized thioredoxin  (cytosol)
   Genes: NP_764067.1 or NP_764149.1 or NP_764393.1 or (NP_764068.1 and NP_764069.1)

61. Ribonucleoside-diphosphate reductase (GDP) (RNDR2), EC 1.17.4.1
   GDP + Reduced thioredoxin -> DGDP + H2O + Oxidized thioredoxin  (cytosol)
   Genes: NP_764067.1 or NP_764149.1 or NP_764393.1 or (NP_764068.1 and NP_764069.1)

62. Deoxyguanylate kinase (dGMP:ATP) (DGK1), EC 2.7.4.12, 2.7.4.13, 2.7.4.8
   ATP + DGMP <-> ADP + DGDP  (cytosol)
   Genes: NP_764440.1

63. Ribonucleoside-diphosphate reductase (CDP) (RNDR3), EC 1.17.4.1
   CDP + Reduced thioredoxin -> DCDP + H2O + Oxidized thioredoxin  (cytosol)
   Genes: NP_764067.1 or NP_764149.1 or NP_764393.1 or (NP_764068.1 and NP_764069.1)

64. Ribonucleoside-diphosphate reductase (UDP) (RNDR4), EC 1.17.4.1
   Reduced thioredoxin + UDP -> DUDP + H2O + Oxidized thioredoxin  (cytosol)
   Genes: NP_764067.1 or NP_764149.1 or NP_764393.1 or (NP_764068.1 and NP_764069.1)

65. Ribonucleoside triphosphate reductase  ATP (RNTR1), EC 1.17.4.2
   ATP + Reduced thioredoxin -> DATP + H2O + Oxidized thioredoxin  (cytosol)
   Genes: NP_764149.1 or NP_765727.1

66. Ribonucleoside triphosphate reductase  GTP (RNTR2), EC 1.17.4.2
   GTP + Reduced thioredoxin -> DGTP + H2O + Oxidized thioredoxin  (cytosol)
   Genes: NP_764149.1 or NP_765727.1

67. Ribonucleoside triphosphate reductase  CTP (RNTR3), EC 1.17.4.2
   CTP + Reduced thioredoxin -> DCTP + H2O + Oxidized thioredoxin  (cytosol)
   Genes: NP_764149.1 or NP_765727.1

68. Ribonucleoside triphosphate reductase  UTP (RNTR4), EC 1.17.4.2
   Reduced thioredoxin + UTP -> DUTP + H2O + Oxidized thioredoxin  (cytosol)
   Genes: NP_764149.1 or NP_765727.1

69. Sulfate adenylyltransferase (SADT), EC 2.7.7.4
   ATP + H+ + Sulfate -> Adenosine 5'-phosphosulfate + Diphosphate  (cytosol)
   Genes: NP_764275.1 or NP_765730.1

70. Adenylyl-sulfate kinase (ADSK), EC 2.7.1.25
   Adenosine 5'-phosphosulfate + ATP -> ADP + H+ + 3'-Phosphoadenylyl sulfate  (cytosol)
   Genes: NP_765311.1 or NP_765729.1

71. Urease (UREA), EC 3.5.1.5
   2 H+ + H2O + Urea -> CO2 + 2 Ammonium  (cytosol)
   Genes: NP_765416.2 and NP_765417.1 and NP_765418.1 and NP_765419.1 and NP_765420.1 and NP_765421.1 and NP_765422.1

72. Purine nucleoside phosphorylase  nebularine (PUNP8), EC 2.4.2.1
   Nebularine + Phosphate -> Purine C5H5N4 + Alpha-D-Ribose 1-phosphate  (cytosol)
   Genes: NP_765292.1

73. ADPribose diphosphatase (ADPRDP), EC 3.6.1.13
   ADPribose + H2O -> AMP + 2 H+ + Alpha-D-Ribose 5-phosphate  (cytosol)
   Genes: NP_764738.1

74. Purine nucleoside phosphorylase (PNP), EC 2.4.2.1, 2.4.2.-
   Phosphate + N Ribosylnicotinamide -> H+ + Nicotinamide + Alpha-D-Ribose 1-phosphate  (cytosol)
   Genes: NP_765292.1

75. GDP diphosphokinase (GDPDPK), EC 2.7.6.5
   ATP + GDP -> Guanosine 3',5'-bis(diphosphate) + AMP  (cytosol)
   Genes: NP_765607.1

76. 2-dehydropantoate formaldehyde-lyase (3-methyl-2-oxobutanoate-forming) (2DHPFALDL), EC 2.1.2.11, 4.1.2.12
   2-Dehydropantoate <-> 3-Methyl-2-oxobutanoate + Formaldehyde  (cytosol)
   Genes: NP_765730.1

77. Deoxycytidine kinase (ADADir), EC 2.7.1.145, 2.7.1.213, 2.7.1.74
   ATP + Deoxycytidine -> ADP + DCMP + H+  (cytosol)
   Genes: NP_763880.1

78. 5'-nucleotidase (dCMP) (NTD3), EC 3.1.3.5, 3.1.3.89
   DCMP + H2O -> Deoxycytidine + Phosphate  (cytosol)
   Genes: NP_764093.1 or NP_765813.1

79. Deoxyadenosine kinase (DADNK), EC 2.7.1.145, 2.7.1.74, 2.7.1.76
   ATP + Deoxyadenosine -> ADP + DAMP + H+  (cytosol)
   Genes: NP_763880.1

80. 5'-nucleotidase (dAMP) (NTD6), EC 3.1.3.5, 3.1.3.89
   DAMP + H2O -> Deoxyadenosine + Phosphate  (cytosol)
   Genes: NP_764093.1 or NP_765813.1

81. Deoxyguanosine kinase (DGNSK), EC 2.7.1.113, 2.7.1.145, 2.7.1.74
   ATP + Deoxyguanosine -> ADP + DGMP + H+  (cytosol)
   Genes: NP_763881.1

82. 5'-nucleotidase (dGMP) (NTD8), EC 3.1.3.5, 3.1.3.89
   DGMP + H2O -> Deoxyguanosine + Phosphate  (cytosol)
   Genes: NP_764093.1 or NP_765813.1

83. Purine-nucleoside phosphorylase (Deoxyguanosine) (PUNP4), EC 2.4.2.4, 2.4.2.1
   Deoxyguanosine + Phosphate -> 2-Deoxy-D-ribose 1-phosphate + Guanine  (cytosol)
   Genes: NP_765292.1

Genes: NP_765813.1, NP_763880.1, NP_765357.1, NP_764872.1, NP_765311.1, NP_765729.1, NP_765148.1, NP_763571.1, NP_764326.1, NP_763927.1, NP_764318.1, NP_764317.1, NP_764323.1, NP_763783.1, NP_764440.1, NP_763881.1, NP_765290.1, NP_765292.1, NP_764325.1, NP_764574.1, NP_765902.1, NP_764250.1, NP_764870.1, NP_765828.1, NP_765903.1, NP_763940.1, NP_764093.1, NP_764405.1, NP_764399.1, NP_765833.1, NP_765597.1, NP_764935.1, NP_765157.1, NP_765588.1, NP_765289.1, NP_764324.1, NP_764319.1, NP_764320.1, NP_764321.1, NP_764322.1, NP_765838.1, NP_764067.1, NP_764149.1, NP_764393.1, NP_764068.1, NP_764069.1, NP_765727.1, NP_764275.1, NP_765730.1, NP_765416.2, NP_765417.1, NP_765418.1, NP_765419.1, NP_765420.1, NP_765421.1, NP_765422.1, NP_765842.1, NP_765905.1, NP_764738.1, NP_765607.1